MNXR169907: amino acid--[acyl-carrier-protein] ligase

Reaction: an L-alpha-aminoacyl-[ACP] (MNXM1090772) + diphosphate (MNXM11) + AMP (MNXM728294) = holo-[ACP] (MNXM1091285) + an L-alpha-amino acid (MNXM381) + ATP (MNXM3)
Not balanced or not checked.
Compounds:
- an L-alpha-aminoacyl-[ACP] (MNXM1090772; rheaG:13877)
- diphosphate (MNXM11; chebi:33019), HO7P2, charge -3, SMILES [H]OP(=O)([O-])OP(=O)([O-])[O-]
- AMP (MNXM728294; chebi:456215), C10H12N5O7P, charge -2, SMILES NC1=NC=NC2=C1N=CN2[C@@H]1O[C@H](COP(=O)([O-])[O-])[C@@H](O)[C@H]1O
- holo-[ACP] (MNXM1091285; rheaG:9685)
- an L-alpha-amino acid (MNXM381; chebi:59869), C2H4NO2*, charge 0, SMILES [*][C@H]([NH3+])C(=O)[O-]
- ATP (MNXM3; chebi:30616), C10H12N5O13P3, charge -4, SMILES NC1=NC=NC2=C1N=CN2[C@@H]1O[C@H](COP(=O)([O-])OP(=O)([O-])OP(=O)([O-])[O-])[C@@H](O)[C@H]1O
EC numbers: 6.2.1.n2 (amino acid--[acyl-carrier-protein] ligase)

The same reaction in each source database:
- Rhea 52660: an L-alpha-amino acid + holo-[ACP] + ATP = an L-alpha-aminoacyl-[ACP] + AMP + diphosphate
